B Lewis b antigen
KEGG glycan G13344
Also called: (Gal)2 (GlcNAc)1 (LFuc)2

Properties:
* Mass: 837.8
* Composition: (Gal)2 (GlcNAc)1 (LFuc)2

Classification:
* Blood groups and carbohydrate antigens [br08110.html] > Lewis blood group
* Glycan epitopes [br08111.html]

References:
* de Mattos LC. Structural diversity and biological importance of ABO, H, Lewis and secretor  histo-blood group carbohydrates. Rev Bras Hematol Hemoter 38:331-340 (2016) PMID:27863762
